Left side:
- 1-acyl-2-(9Z,12Z)-octadecadienoyl-sn-glycero-3-phosphocholine [1-acyl-2-linoleoyl-sn-glycero-3-phosphocholine betaine]: CHEBI:60000; formula C27H49NO8PR, charge 0; SMILES *C(=O)OC[C@H](COP(=O)([O-])OCC[N+](C)(C)C)OC(=O)CCCCCCC/C=C\C/C=C\CCCCC
- O2 [dioxygen]: CHEBI:15379; formula O2, charge 0; SMILES O=O
- 2 x Fe(II)-[cytochrome b5]: GENERIC:10438; reactive part Fe(2+) (CHEBI:29033)
- 2 x H(+) [hydron]: CHEBI:15378; formula H, charge 1; SMILES [H+]
Right side:
- 1-acyl-2-(9Z,12Z,15Z-octadecatrienoyl)-sn-glycero-3-phosphocholine [1-acyl-2-α-linolenoyl-sn-glycero-3-phosphocholine]: CHEBI:167146; formula C27H47NO8PR, charge 0; SMILES *C(=O)OC[C@H](COP(=O)([O-])OCC[N+](C)(C)C)OC(=O)CCCCCCC/C=C\C/C=C\C/C=C\CC
- 2 x Fe(III)-[cytochrome b5]: GENERIC:10439; reactive part Fe(3+) (CHEBI:29034)
- 2 x H2O [water]: CHEBI:15377; formula H2O, charge 0; SMILES O
Reaction SMILES (left to right): *C(=O)OC[C@H](COP(=O)([O-])OCC[N+](C)(C)C)OC(=O)CCCCCCC/C=C\C/C=C\CCCCC.[Fe+2].[Fe+2].O=O.[H+].[H+]>>*C(=O)OC[C@H](COP(=O)([O-])OCC[N+](C)(C)C)OC(=O)CCCCCCC/C=C\C/C=C\C/C=C\CC.[Fe+3].[Fe+3].[H]O[H].[H]O[H]
Status: approved, chemically balanced.

Literature: PMID:15538555, PMID:8102138

These participants make up RHEA:66504: 1-acyl-2-(9Z,12Z)-octadecadienoyl-sn-glycero-3-phosphocholine + 2 Fe(II)-[cytochrome b5] + O2 + 2 H(+) = 1-acyl-2-(9Z,12Z,15Z-octadecatrienoyl)-sn-glycero-3-phosphocholine + 2 Fe(III)-[cytochrome b5] + 2 H2O
Gene Ontology function: GO:0102859 acyl-lipid omega-3 desaturase (cytochrome b5) activity
Specific form of: a (9Z,12Z)-octadecadienoyl-containing glycerolipid + 2 Fe(II)-[cytochrome b5] + O2 + 2 H(+) = (9Z,12Z,15Z)-octadecatrienoyl-containing glycerolipid + 2 Fe(III)-[cytochrome b5] + 2 H2O (RHEA:46404)
